# SoxR regulon

Organism: Escherichia coli K-12 MG1655
Source: RegulonDB 14.5
Regulator type: transcription factor
Targets: 8 genes (7 activated, 1 repressed, 0 both)
Site symmetry: inverted-repeat
Sequences: binding site in capitals, flanks in lower case

The SoxR protein, for "Superoxide Response protein," is negatively autoregulated and controls the transcription of the regulon involved in defense against redox-cycling drugs and in responses to nitric oxide . SoxR belongs to the MerR family and is a homodimer in solution . SoxR contains two essential [2Fe-2S] clusters for its transcriptional activity []. Each SoxR polypeptide contains a [2Fe-2S] cluster that senses the oxidants in the cell. Both Fe-SoxR and apo-SoxR bind to the promoter region, but only Fe-SoxR contributes to the activation in its oxidized form . The redox state of the iron-sulfur cluster regulates SoxR activity [].

Regulated transcription units and genes:
- aroF-tyrA (promoter aroFp, sigma70): aroF, 3-deoxy-7-phosphoheptulonate synthase, Tyr-sensitive; tyrA, fused chorismate mutase/prephenate dehydrogenase
    activator, site atcgttacgtCATCCTCGCTGAGGATCAactatcgcaa at 8.5 from the transcription start; strong evidence (inferred by a human based on computational evidence; chip-exo evidence used in manual assertion; high-throughput rna-seq evidence). PMID 26279566
- yrbL (promoter yrbLp): yrbL, protein kinase-like domain-containing protein YrbL
    activator, site tttccaggagATGGCATGATTCGCTTATctgaacaaag at 36.0 from the transcription start; strong evidence (inferred by a human based on computational evidence; chip-exo evidence used in manual assertion; high-throughput rna-seq evidence). PMID 26279566
- sodA (promoter sodAp, sigma70): sodA, superoxide dismutase (Mn)
    activator, site ataatgaaccAACTGCTTACGCGGCATTaacaatcggc at 9.0 from the transcription start; strong evidence (inferred by a human based on computational evidence; chip-exo evidence used in manual assertion; high-throughput rna-seq evidence). PMID 26279566
- yjcB (promoter yjcBp): yjcB, uncharacterized protein YjcB
    activator, site gtgatatagtTCACAAAATTAATGAAACaaacagagtg at -4.0 from the transcription start; strong evidence (inferred by a human based on computational evidence; chip-exo evidence used in manual assertion; high-throughput rna-seq evidence). PMID 26279566
- soxS (promoter soxSp, sigma70): soxS, DNA-binding transcriptional dual regulator SoxS
    activator, site tatactccccAACAGATGAATTAACGAActgaacactg at 6.0 from the transcription start; strong evidence (inferred by a human based on computational evidence; chip-exo evidence used in manual assertion; high-throughput rna-seq evidence). PMID 26279566
    activator, site aatcgctttaCCTCAAGTTAACTTGAGGaattatactc at -25.5 from the transcription start; confirmed evidence (inferred by a human based on computational evidence; chip-exo evidence used in manual assertion; binding of purified proteins; high-throughput rna-seq evidence; gene expression analysis). PMID 26279566, 9564045, 7673113
- soxR (promoter soxRp, sigma70): soxR, DNA-binding transcriptional dual regulator SoxR
    repressor, site gagtataattCCTCAAGTTAACTTGAGGtaaagcgatt at 2.5 from the transcription start; confirmed evidence (inferred by a human based on computational evidence; chip-exo evidence used in manual assertion; binding of purified proteins; high-throughput rna-seq evidence; gene expression analysis). PMID 26279566, 7673113, 9564045
- fumC (promoter fumCp2, sigma38): fumC, fumarase C
    activator; strong evidence (binding of purified proteins; gene expression analysis). PMID 11470373

Encoded by: soxR
Also called: MarC; SoxR
Active forms: SoxR
